A compound

## Properties
  Formula: C20H18O9
  Exact mass: 402.0951
  Mol weight: 402.3515

## Reactions
  UDP-glucose + Alizarin <=> UDP + this compound (R03573, EC 2.4.1.103)

## Classification
  Lipids > FA  Fatty acyls > FA13 Fatty acyl glycosides > FA1301 Fatty acyl glycosides of mono- and disaccharides
  Glycosides > O-glycosides > Anthraquinone glycosides

This compound is 1-Hydroxy-2-(beta-D-glucosyloxy)-9,10-anthraquinone.
KEGG compound C04719

## Cross-references
  PubChem: 7291
  ChEBI: 17770
  LIPIDMAPS: LMFA13010061
  NIKKAJI: J60.446A
